MNXR113440: 4,4-dimethyl-5alpha-cholest-7-en-3beta-ol,ferrocytochrome-b5:oxygen oxidoreductase (hydroxylating)

Reaction: 6 Ferricytochrome b5 + 4alpha-carboxy-4beta-methyl-5alpha-cholest-7-ene-3beta-ol + 4 H2O = 6 Ferrocytochrome b5 + 4,4-Dimethyl-5alpha-cholest-7-en-3beta-ol + 3 O2
Not balanced or not checked.
Compounds:
- Ferricytochrome b5 (MNXM726598; keggC:C00996)
- 4alpha-carboxy-4beta-methyl-5alpha-cholest-7-ene-3beta-ol (MNXM740839; chebi:58387), C29H47O3, charge -1, SMILES CC(C)CCC[C@@H](C)[C@H]1CC[C@H]2C3=CC[C@@H]4[C@](C)(CC[C@H](O)[C@@]4(C)C(=O)[O-])[C@H]3CC[C@]12C
- H2O (WATER; mnx:WATER), H2O, charge 0, SMILES [H]O[H]
- Ferrocytochrome b5 (MNXM726616; keggC:C00999)
- 4,4-Dimethyl-5alpha-cholest-7-en-3beta-ol (MNXM728182; keggC:C04530), C29H50O, charge 0, SMILES CC(C)CCC[C@@H](C)[C@H]1CC[C@H]2C3=CC[C@H]4C(C)(C)[C@@H](O)CC[C@]4(C)C3CC[C@]12C
- O2 (MNXM735438; chebi:15379), O2, charge 0, SMILES O=O
EC numbers: 1.14.18.9 (4alpha-methylsterol monooxygenase)

The same reaction in each source database:
- KEGG R10057 (4,4-dimethyl-5alpha-cholest-7-en-3beta-ol,ferrocytochrome-b5:oxygen oxidoreductase (hydroxylating)): 4,4-Dimethyl-5alpha-cholest-7-en-3beta-ol + 6 Ferrocytochrome b5 + 3 Oxygen + 6 H+ <=> 3beta-Hydroxy-4beta-methyl-5alpha-cholest-7-ene-4alpha-carboxylate + 6 Ferricytochrome b5 + 4 H2O
